The dual role of TGFB in tumor progression and its association with RAC1b and RAC1 expression
The role of TGF-β and its crosstalk with RAC1/RAC1b signaling in breast and pancreas carcinoma. Catharina Melzer, et al. Cell Commun Signal. 2017;15:19. PMC5429551, F2

The dual role of TGF-β in tumor progression and its association with RAC1b and RAC1 expression. Depending on the stage of cancer progression, TGF-β can act either as tumor suppressor (left panel) or tumor promoter (right panel) by inhibiting or enhancing, respectively, cell migration, invasion, and metastasis, through the Smad signaling pathway. This phenomenon is known as the “TGF-β paradox”. Early-stage tumors with high RAC1b or a high RAC1b:RAC1 ratio are less invasive and metastatic due to functional inhibition of RAC1 (left-hand side), while advanced tumors expressing little RAC1b or maintaining a low RAC1b:RAC1 ratio eventually become more invasive and metastatic due to a preponderance of tumor-promoting RAC1 (right-hand side). Hence, the relative expression and activity of RAC1b and RAC1 may ultimately determine the tumor cells’ response to TGF-β during tumor progression. It should be noted that the tumor-suppressive effect of Rac1b is specific for TGF-β since in response to other EMT-inducers, such as MMP3, Rac1b can increase malignant transformation []. The red arrow indicates inhibition and the green arrow activation of SMAD2 and SMAD3 (SMAD2/3) activity

Possible Homo sapiens genes, matched automatically to the figure's text: RAC1, SMAD2, SMAD3
